Probable cadaverine/lysine antiporter (cadB, b4132, UniProt P0AAE8)

Organism: Escherichia coli K-12 MG1655
Location: Cell inner membrane; Multi-pass membrane protein
General function: Involved in amino acid transmembrane transporter activity
Specific function: Probable cadaverine/lysine antiporter or part of it

Metabolites:
Cadaverine; Hydrogen ion; L-Lysine

Gene Ontology:
Component: cell part; integral to membrane; intrinsic to membrane; membrane; membrane part
Function: active transmembrane transporter activity; amine transmembrane transporter activity; amino acid transmembrane transporter activity; transmembrane transporter activity; transporter activity
Process: amine transport; amino acid transport; establishment of localization; transmembrane transport; transport

References:
PMID 9278503, PMID 7610040, PMID 15919996, PMID 16738553, PMID 1556085, PMID 1370290